Dysregulation of ncRNAs in renal cells impairs autophagy and promotes fibrosis in CKD
Non-coding RNAs regulate autophagy in kidney disease: friend or foe?. Yankun Li, et al. Autophagy. 2025 Sep 15;21(12). PMC12758291, F5

Dysregulation of ncRNAs in renal cells impairs autophagy and promotes fibrosis in CKD. Under diabetic hyperglycemic conditions, podocytes experience dysregulation of multiple ncRNAs that collectively impair autophagy and mitophagy, aggravating cellular injury. SNHG17 disrupts PRKN-mediated mitophagy by blocking MST1 degradation, thereby promoting podocyte apoptosis. SPAG5-AS1 inhibits autophagy via dual mechanisms: stabilizing SPAG5 mRNA by sequestering MIR789-5p and preventing USP14-mediated SPAG5 degradation, ultimately activating the AKT-MTOR pathway. Concurrently, elevated RISA enhances GSK3B expression in a SIRT1-dependent manner, further suppressing autophagy, while downregulated circ0000953 fails to sequester MIR665-3p, leading to reduced ATG4B and impaired autophagic flux. Together, these disruptions drive podocyte dysfunction in diabetic kidney disease. In hyperglycemic mesangial cells, MIR379 induces renal fibrosis by targeting EDEM3, FIS1, and TXN1, triggering ER stress, oxidative stress, and mitophagy impairment, all of which activate the TGFB1 pathway. Similarly, reduced SOX2-OT expression exacerbates fibrotic response by hyperactivating the AKT-MTOR axis, further suppressing autophagy in a synergistic manner. In tubular epithelial cells under hyperglycemia, upregulated MIR214 and MIR22 suppress autophagy by inhibiting ULK1 and the PTEN-AKT axis, respectively, promoting renal fibrosis. Similarly, in hypertensive settings, MIR122-5p overexpression impairs autophagy by targeting FOXO3-mediated BNIP3 and ATG5 expression, further exacerbating fibrotic progression. These findings underscore the context-specific regulatory roles of miRNAs in autophagy dysregulation during CKD progression (created with BioRender.com)

Text mining of the figure suggests these Homo sapiens genes: GSK3B, PRKN, SPAG5, SIRT1, ATG4B, MST1, SNHG17, SPAG5-AS1, MIR379, SOX2-OT, EDEM3, FIS1, MIR22, MIR214, MTOR, ULK1, FOXO3, PTEN, BNIP3, ATG5, TGFB1
